Erratum: A bacterial platform for fermentative production of plant alkaloids
Erratum: A bacterial platform for fermentative production of plant alkaloids. Akira Nakagawa, et al. Nat Commun. 2012 May 22;3:819. PMC3463781, F2

. Proposed plant biosynthetic pathway and genes involved in the biosynthesis of BIAs from L-tyrosine to (S)-reticuline.

Possible Homo sapiens genes, matched automatically to the figure's text: TH
